SynGO synapse annotation of Strn4
Organism: Rattus norvegicus
Type: Gene Ontology causal activity model
Rationale: Figure 1: confocal imaging of immunofluorescence labeling for STRN4 (aka. zinedin), PSD-95 (DLG4) and Gephyrin (GPHN) in cultured hippocampal neurons showed localization showed postsynaptic localization. "We found that STRN4 existed as discrete puncta in both the dendritic shaft and dendritic spines. The majority (78.1 ± 4.1%; 50 STRN4 puncta from three dendrites) of the spine-associated STRN4 puncta were co-localized with the excitatory postsynaptic protein PSD-95 (Fig. 1C). In contrast, relatively few (24.4 ± 5.6%; 46 puncta from two dendrites) of the non-spine-associated STRN4 puncta in the dendritic shaft were co-localized with the inhibitory postsynaptic scaffold protein gephyrin (Fig. 1D). These findings therefore indicate that STRN4 is mostly expressed at excitatory synapses." Figure 2,3: additional imaging data showed STRN4 co-localized at postsynaptic puncta. "We found that STRN4 expression differed in distinct subtypes of dendritic spines, with the highest STRN4 immunoreactivity present in stubby spines and the spine heads of mushroomshaped spines that contained PSD-95 clusters, whereas STRN4 immunoreactivity was significantly reduced in thin spines and filopodia (Fig. 3C).". Experimental description: M&M: "Primary hippocampal neurons and cortical neurons were prepared from embryonic day 18-19 embryos of Sprague-Dawley rats according to a previous study" antibody: rat STRN4 (NeuroMab) human STRN4 (Abcam)
Gene products: Strn4

Annotated activities:
1. activity of Strn4 [cell-based assay, confocal microscopy, immunodetection assay: PMID 28442576]
   occurs in: postsynapse (part of GABA-ergic synapse (part of hippocampal formation)) [PMID 28442576]

2. activity of Strn4 [cell-based assay, confocal microscopy, immunodetection assay: PMID 28442576]
   occurs in: postsynapse (part of glutamatergic synapse (part of hippocampal formation)) [PMID 28442576]